Curated chemical-gene interactions, Comparative Toxicogenomics Database
Organism: Homo sapiens

The compound results in increased expression of mRNA:
- ATF3, BATF, BHLHE40, BTG1, BTG2, CDKN2B, CEACAM1, CLU, CXCL8, CXCR4, DDIT3, EDN1, EI24, ELF3, FBLN5, FGF13, FGFR2, FOXO3, GADD45G, GDF15, GSN, HIPK2, HOXA1, HTRA1, IGFBP3, IGFBP6, IRF1, JAG1, JUN, KLF6, LIMA1, LYN, MARCKS, MDM2, MITF, NBL1, NKX3-1, PDCD4, PDGFC, PHLDA1, PLA2G2A, PPARG, PRSS8, PSAP, RGCC, S100P, SOD2, SULF1, TGFA, TGFBI, TGM2, UBD (PMID 16951191)

The compound results in decreased expression of mRNA:
- AMIGO2, BARD1, BLM, BMP7, CAV1, CAV2, CCNA2, CCND1, CRABP2, CXCL12, ECT2, ENTPD5, FGFR3, G6PD, GPER1, GREB1, HMMR, IRS1, LYPD3, MAFB, MALAT1, MSX2, MYB, MYBL1, NAT1, PBX3, PDLIM2, PHLDA2, PIK3R1, PTTG1, RET, SFN, SPDEF, TFF3, TOB1, VAV3 (PMID 16951191)

Compound: LG 100815 (MeSH C533894)
